A compound

## Properties
  Formula: C10H9Cl4NO2S
  Exact mass: 346.9108
  Mol weight: 349.06

## Classification
  Pesticides > Pesticides > Fungicides > Dicarboximide fungicides

This compound is Captafol.
KEGG compound C18754

## Cross-references
  CAS: 2425-06-1
  PubChem: 124489428
